Immunoglobulin (Ig) production
The Biological Effects of IL-21 Signaling on B-Cell-Mediated Responses in Organ Transplantation. Yongkang Wu, et al. Front Immunol. 2016;7:319. PMC4994014, F3

Immunoglobulin (Ig) production. Ig is produced by plasma cells, so the signaling pathway for mediation of Ig production is similar to that for IL-21-mediated plasma cell maturation. Some molecules, however, have a specific role in Ig production: BMP-2, -4, -6, and -7 may exert a negative influence and Btk a positive influence. In addition, some cytokines contribute to Ig CSR. IL-4 can induce to IgG1 formation, IFN-γ to IgG2a, and IL-10 to IgA.

Text mining of the figure suggests these Homo sapiens genes: CD86, ICOS, BCL6, JAK3, JAK1, CD40, BTK, BCR
